Complex IV assembly

Organism: Homo sapiens
Source: Reactome R-HSA-9864848; GO: mitochondrial respiratory chain complex IV assembly (GO:0033617)

Part of: Respiratory electron transport

At least 30 proteins are required to form the functional human complex IV, 14 of which are complex subunits. The complex contains the cofactors heme a, heme a3, and one mononuclear copper (CuB) center in the COX1 subunit, and a binuclear copper (CuA) in COX2, as well as several lipid molecules (phosphatidylethanolamine, PE, cardiolipin, CL) in different subunits (PDB 5Z62; Zong et al., 2018). The insertion of these cofactors is an intricate process requiring many assembly factors (Nývltová et al, 2022; reviewed in Mick et al., 2011; Timón-Gómez et al., 2018; Watson & McStay, 2020; Dennerlein et al., 2023).
Mutations in any complex IV subunits or assembly factors lead to different types of complex IV deficiency, usually manifesting as Leigh syndrome (MIM:220110; reviewed in Pecina et al., 2004; Čunátová et al., 2020)
Evidence (PubMed): 30030519, 35750769, 28870773, 33008142, 33129245, 21179059, 37247261, 15119951

Steps in order:

Reaction 1: MT-CO2 mRNA is translated
Mitoribosomes translate MT-CO2 mRNA, after which the nascent protein localizes to the inner mitochondrial membrane (Bourens & Barrientos, 2017).
Reaction: MT-CO2 mRNA → nascent MT-CO2 (COX2)
Takes place in: mitochondrial matrix
Evidence (PubMed): 28330871
Leads to: step 9, step 3, step 2

Reaction 2: Metallochaperone inserts 2Cu2+ into MT-CO2
A metallochaperone complex consisting of nine subunits (COA3, COA5, COX10, dimeric COX11, COX15, COX16, COX19, SCO1, SCO2) carries two copper cations from the outer side of the inner mitochondrial membrane, where they were delivered by the copper chaperone COX17, to the pre-assembled MT-CO2 subunit. These copper ions are frequently called CuA (Nývltová et al., 2022; reviewed in Ruiz et al., 2021).
Reaction: MT-CO2:COX20:TMEM177 [mitochondrial inner membrane] + 2 COX17:Cu [mitochondrial intermembrane space] → COX20:TMEM177 [mitochondrial inner membrane] + MT-CO2:Mg2+:CuA [mitochondrial inner membrane] + 2 COX17 [mitochondrial intermembrane space]
Enzyme or catalyst: metallochaperone complex [mitochondrial inner membrane], copper chaperone activity (active unit: COX11 dimer)
Where:
  MT-CO2:COX20:TMEM177 = complex of COX20:TMEM177, MT-CO2:Mg2+
  COX20:TMEM177 = complex of COX20, TMEM177
  MT-CO2:Mg2+ = complex of nascent MT-CO2 (COX2), Mg2+
  COX17:Cu = complex of Cu+/Cu2+, COX17
  Cu+/Cu2+ = copper cation
  MT-CO2:Mg2+:CuA = complex of nascent MT-CO2 (COX2), CuA, Mg2+
  CuA = complex of Cu2+, Cu1+
  Cu1+ = copper(1+)
  metallochaperone complex = complex of COX16, COX15, COQ10A,B, COX11 dimer, COA5, COA3, SCO1, COX19, SCO2
  COQ10A,B = any of COQ10A, COQ10B
  COX11 dimer = complex of 2 COX11
Evidence (PubMed): 35750769, 25926683, 34504870
Leads to: step 3

Reaction 3: MT-CO1 and MT-CO2 complexes associate, installing heme moieties
Both MT-CO1 and MT-CO2 pre-assembly complexes bind together, simultaneously installing heme moieties and associating with the COX7B, COX7C, and COX8A subunits. The assembly of catalytic metal redox centers (heme and copper) at MT-CO1 and MT-CO2 subunits of Complex IV must be coordinated because the accumulation of heme-containing Complex IV assembly intermediates lacking copper induces oxidative-stress mediated cytotoxicity. A dynamic metallochaperone complex involving the heme A biosynthetic enzymes COX10 and COX15, together with COX2-specific copper chaperones COA6, SCO1, and SCO2, catalyzes the insertion of two heme molecules into the MT-CO1 subunit, and one heme into the MT-CO2 subunit (Pacheu-Grau et al., 2015; Nývltová et al., 2022; reviewed in Čunátová et al., 2020; Rivett et al., 2021). The exact mechanism remains unclear, but the SURF1 subunit of MITRAC may act as an additional chaperone, for which there is evidence in bacterial models (Smith et al., 2005; Bundschuh et al., 2009). Mutations in SURF1 lead to complex IV deficiency (Zhu et al., 1998).
Reaction: 3 heme A [mitochondrial inner membrane] + COX8A,C [mitochondrial inner membrane] + MT-CO2:Mg2+:CuA [mitochondrial inner membrane] + COX7B [mitochondrial inner membrane] + COX7C [mitochondrial inner membrane] + MT-CO1:Cu2+:Mg2+:PE:CL:MITRAC:TIMM21:COX4:COX5A:COX6C [mitochondrial inner membrane] → holo-MT-CO1,2 complex [mitochondrial inner membrane] + TIMM21 [mitochondrial intermembrane space]
Enzyme or catalyst: metallochaperone complex [mitochondrial inner membrane], copper chaperone activity (active unit: COX11 dimer)
Where:
  heme A = ferroheme a(2-)
  COX8A,C = any of COX8A, COX8C
  MT-CO1:Cu2+:Mg2+:PE:CL:MITRAC:TIMM21:COX4:COX5A:COX6C = complex of COX5A, TIMM21, MT-CO1:Cu2+:Mg2+:PE:CL, MITRAC, COX6C(1-75), COX4I1,2
  MT-CO1:Cu2+:Mg2+:PE:CL = complex of COX1, Cu2+, CL, PE, Mg2+
  CL = cardiolipin
  PE = phosphatidylethanolamine zwitterion
  MITRAC = complex of COX14, COA1, SURF1, CMC1, COA3, SMIM20
  COX4I1,2 = any of COX4I1, COX4I2
  holo-MT-CO1,2 complex = complex of COX5A, COX8A,C, MITRAC, COX6C(1-75), COX4I1,2, COX7B, COX7C, MT-CO1:heme a:heme a3:Cu2+:Mg2+:PE:CL, MT-CO2:heme a:CuA:Mg2+
  MT-CO1:heme a:heme a3:Cu2+:Mg2+:PE:CL = complex of COX1, Cu2+, heme a3, CL, heme A, PE, Mg2+
  heme a3 = ferriheme a3(1-)
  MT-CO2:heme a:CuA:Mg2+ = complex of heme A, nascent MT-CO2 (COX2), CuA, Mg2+
Evidence (PubMed): 25959673, 34428995, 33129245, 15764605, 9843204, 19625251
Leads to: step 4

Reaction 4: MT-CO3, COX6A,B,7A and NDUFA4 bind to holo-MT-CO1,2 complex
The final assembly of Complex IV consists of binding of the MT-CO3, COX6A, COX6B, COX7A, and NDUFA4 subunits to the holo-MT-CO1, MT-CO2 complex (reviewed by, e.g., Timón-Gómez et al., 2018). Both HIGD1A and HIGD2A act as positive regulators of the final assembly (Vukotic et al., 2012; Hock et al., 2020; Timón-Gómez et al., 2020a; reviewed in Timón-Gómez et al., 2020b). Recent data also points to RAB5IF as an assembly cofactor (Moutaoufik et al., 2019). Patients with NDUFA4 mutations display COX deficiencies (Pitceathly et al., 2013).
Reaction: COX7A1,2,2L + holo-MT-CO1,2 complex + COX6A:PE + MT-CO3:PE:CL + NDUFA4:CL + COX6B1,2 → MITRAC + Complex IV
Takes place in: mitochondrial inner membrane
Positive regulators: HIGD2A | HIGD1A | RAB5IF
Where:
  COX7A1,2,2L = any of COX7A1, COX7A2, COX7A2L
  COX6A:PE = complex of COX6A1,2, PE
  COX6A1,2 = any of COX6A1, COX6A2
  MT-CO3:PE:CL = complex of CL, PE, MT-CO3 (COX3)
  NDUFA4:CL = complex of CL, NDUFA4 (COXFA4)
  COX6B1,2 = any of COX6B1, COX6B2
  Complex IV = complex of COX5A, COX5B:Zn2+, COX7A1,2,2L, COX catalytic core, COX8A,C, COX6A:PE, COX6C(1-75), COX4I1,2, NDUFA4:CL, COX7B, COX7C, COX6B1,2
  COX5B:Zn2+ = complex of COX5B, Zn2+
  COX catalytic core = complex of MT-CO3:PE:CL, MT-CO1:heme a:heme a3:Cu2+:Mg2+:PE:CL, MT-CO2:heme a:CuA:Mg2+
Evidence (PubMed): 32375044, 22342701, 28870773, 33291261, 32317297, 31536960, 23746447
Leads to: step 5

Reaction 5: Nascent MT-CO1 binds to MITRAC, Mg2+, PE, CL
Nascent MT-CO1 binds to Mitochondrial Translation Regulation and Assembly Complex (MITRAC), consisting of the subunits CMC1 (C3orf68), COX14 (C12orf62), COA1 (C7orf44, MITRAC15), COA3 (MITRAC12) (Mick et al., 2012; Bourens & Barrientos, 2017) SMIM20 (C4orf52, MITRAC7), and SURF1 (Zhu et al., 1998; Dennerlein et al., 2015). Also, during the folding process, MT-CO1 incorporates an Mg2+ ion and one molecule of each phosphatidylethanolamine (PE) and cardiolipin (CL). The existence of these cofactors is derived from the Cryo-EM structure of Complex IV (PDB 5Z62; Zong et al., 2018).
Reaction: COX1 [mitochondrial inner membrane] + CL [mitochondrial inner membrane] + MITRAC [mitochondrial inner membrane] + PE [mitochondrial inner membrane] + Mg2+ [mitochondrial matrix] → MT-CO1:Mg2+:PE:CL:MITRAC [mitochondrial inner membrane]
Where:
  MT-CO1:Mg2+:PE:CL:MITRAC = complex of MT-CO1:Mg2+:PE:CL, MITRAC
  MT-CO1:Mg2+:PE:CL = complex of COX1, CL, PE, Mg2+
Evidence (PubMed): 23260140, 28082314, 9843204, 26321642
Leads to: step 6

Reaction 6: TIMM21 carries COX4, COX5A, COX6C to MT-CO1:MITRAC
Mitochondrial import inner membrane translocase subunit TIMM21 (TIM21, C18orf55) carries the Complex IV subunits COX4 (either the ubiquitous isoform COX4I1 or the tissue-specific, predominantly lung isoform COX4I2), COX5A and COX6C across the inner membrane, where they bind to the MT-CO1:MITRAC complex (Mick et al., 2012; Dennerlein et al., 2015; Bourens & Barrientos, 2017).
Reaction: MT-CO1:Mg2+:PE:CL:MITRAC [mitochondrial inner membrane] + TIMM21:COX4:COX5A:COX6C [mitochondrial intermembrane space] → MT-CO1:Mg2+:PE:CL:MITRAC:TIMM21:COX4:COX5A:COX6C [mitochondrial inner membrane]
Where:
  TIMM21:COX4:COX5A:COX6C = complex of COX6C(1-75), COX4I1,2, COX5A, TIMM21
  MT-CO1:Mg2+:PE:CL:MITRAC:TIMM21:COX4:COX5A:COX6C = complex of COX5A, TIMM21, MT-CO1:Mg2+:PE:CL, MITRAC, COX6C(1-75), COX4I1,2
Evidence (PubMed): 23260140, 28082314, 26321642
Leads to: step 7, step 8

Reaction 7: Metallochaperone inserts Cu2+ into MT-CO1
A metallochaperone complex consisting of nine subunits (COA3, COA5, COX10, dimeric COX11, COX15, COX16, COX19, SCO1, SCO2) carries a copper cation from the outer side of the inner mitochondrial membrane, where it was delivered by the copper chaperone COX17, to the pre-assembled Complex IV on the inner side of the membrane, where it inserts the cation into the MT-CO1 subunit. This copper ion is frequently called CuB (Leary et al., 2013; Bode et al., 2015; Nývltová et al., 2022; reviewed in Ruiz et al., 2021).
Reaction: MT-CO1:Mg2+:PE:CL:MITRAC:TIMM21:COX4:COX5A:COX6C [mitochondrial inner membrane] + COX17:Cu [mitochondrial intermembrane space] → MT-CO1:Cu2+:Mg2+:PE:CL:MITRAC:TIMM21:COX4:COX5A:COX6C [mitochondrial inner membrane] + COX17 [mitochondrial intermembrane space]
Enzyme or catalyst: metallochaperone complex [mitochondrial inner membrane], copper chaperone activity (active unit: COX11 dimer)
Evidence (PubMed): 35750769, 25926683, 34504870, 23345593
Leads to: step 3

Reaction 8: MT-CO1 mRNA is translated
Mitoribosomes translate MT-CO1 mRNA, after which the nascent protein localizes to the inner mitochondrial membrane. Translation of MT-CO1 requires Translational activator of cytochrome c oxidase 1 (TACO1, CCDC44) bound to a complex consisting of MR-1S, PET100, and PET117 (Weraarpachai et al., 2009; Vidoni et al., 2017; Sun et al., 2023). Another positive regulator appears to be TMEM227 (Dennerlein et al., 2021). Also, the process is enhanced by COX4 as part of a later stage of the assembly complex (Richter-Dennerlein et al., 2016).
Reaction: MT-CO1 mRNA [mitochondrial matrix] → COX1 [mitochondrial inner membrane]
Positive regulators: TMEM223 [mitochondrial inner membrane] | TACO1:PET117:PET100:MR-1S [mitochondrial matrix] | MT-CO1:Mg2+:PE:CL:MITRAC:TIMM21:COX4:COX5A:COX6C [mitochondrial inner membrane]
Where:
  TACO1:PET117:PET100:MR-1S = complex of TACO1, PET117:PET100:MR-1S
  PET117:PET100:MR-1S = complex of PET100, PET117, MR-1S (PNKD)
Evidence (PubMed): 28199844, 19503089, 27693358, 37247699, 34969438
Leads to: step 5

Reaction 9: COX18 inserts nascent MT-CO2 in COX20:TMEM77
Nascent MT-CO2 localizes to the inner mitochondrial membrane, helped by the insertase COX18 (Bourens & Barrientos, 2017). Folding of MT-CO2 requires the chaperone complex COX20:TMEM177 which stabilizes the newly synthesized protein and presents it to metallochaperones (Szklarczyk et al., 2013; Bourens et al., 2014; Lorenzi et al., 2018). One Mg2+ ion is inserted, probably during folding.
Reaction: nascent MT-CO2 (COX2) [mitochondrial matrix] + COX20:TMEM177 [mitochondrial inner membrane] + Mg2+ [mitochondrial matrix] → MT-CO2:COX20:TMEM177 [mitochondrial inner membrane]
Enzyme or catalyst: COX18 [mitochondrial inner membrane], membrane insertase activity
Evidence (PubMed): 29154948, 24403053, 28330871, 23125284

Genes (50): CMC1, COA1, COA3, COA5, COQ10A, COQ10B, COX1, COX11, COX14, COX15, COX16, COX17, COX18, COX19, COX2, COX20, COX3, COX4I1, COX4I2, COX5A, COX5B, COX6A1, COX6A2, COX6B1, COX6B2, COX6C, COX7A1, COX7A2, COX7A2L, COX7B, COX7C, COX8A, COX8C, COXFA4, HIGD1A, HIGD2A, MT-CO1, MT-CO2, PET100, PET117, PNKD, RAB5IF, SCO1, SCO2, SMIM20, SURF1, TACO1, TIMM21, TMEM177, TMEM223